A drug

[Properties]
  Formula: C21H29NS2
  Exact mass: 359.1741
  Mol weight: 359.5917

[Efficacy]
  Antianxiety, Tranquilizer, Sedative

[Targets]
  HTR2C
  SIGMAR1
  DRD3

[Pathways of the targets]
  Neuroactive ligand-receptor interaction (hsa04080)
  Serotonergic synapse (hsa04726)
  Dopaminergic synapse (hsa04728)

[Interactions]
  Drug interaction

This drug is Captodiame (BAN).
KEGG drug D07316

[Classification]
  Anatomical Therapeutic Chemical (ATC) classification > N NERVOUS SYSTEM > N05 PSYCHOLEPTICS > N05B ANXIOLYTICS > N05BB Diphenylmethane derivatives > N05BB02 Captodiame
  Target-based classification of drugs > G Protein-coupled receptors > Rhodopsin family > Dopamine > DRD3
  Target-based classification of drugs > G Protein-coupled receptors > Rhodopsin family > Serotonin > HTR2C
  Target-based classification of drugs > Transporters > Other transporters > Auxiliary transport proteins (TC:8.A) > SIGMAR1

[Comment]
  Diphenylmethane derivative
  ATC code: N05BB02

[Cross-references]
  CAS: 486-17-9
  PubChem: 51091653
  LigandBox: D07316
  NIKKAJI: J6.007K
